Organism: Shewanella pealeana (strain ATCC 700345 / ANG-SQ1)

Sub-pathway: heme O from protoheme
Step 1 of 1: Protoheme IX farnesyltransferase, gene cyoE (Spea_4006), UniProt A8H9S9, EC 2.5.1.141
  heme b + (2E,6E)-farnesyl diphosphate + H2O = Fe(II)-heme o + diphosphate [RHEA:28070]
  Location: Cell inner membrane; Multi-pass membrane protein
  Evidence for the pathway: by sequence model

Pathway: heme O biosynthesis (porphyrin-containing compound metabolism) in Shewanella pealeana (strain ATCC 700345 / ANG-SQ1).
